Menaquinone biosynthesis in Escherichia coli O81 (strain ED1a)

Class: Quinol/quinone metabolism

Member: o-succinylbenzoate synthase, gene menC (ECED1_2729), UniProt B7MXE4, EC 4.2.1.113
  (1R,6R)-6-hydroxy-2-succinyl-cyclohexa-2,4-diene-1-carboxylate = 2-succinylbenzoate + H2O [RHEA:10196]
  Cofactors: a divalent metal cation
  Evidence for the pathway: by sequence model
Member: 2-succinyl-5-enolpyruvyl-6-hydroxy-3-cyclohexene-1-carboxylate synthase, gene menD (ECED1_2732), UniProt B7MXE7, EC 2.2.1.9
  isochorismate + 2-oxoglutarate + H(+) = 5-enolpyruvoyl-6-hydroxy-2-succinyl-cyclohex-3-ene-1-carboxylate + CO2 [RHEA:25593]
  Cofactors: Mg(2+), Mn(2+), thiamine diphosphate
  Evidence for the pathway: by sequence model
Member: 2-succinyl-6-hydroxy-2,4-cyclohexadiene-1-carboxylate synthase, gene menH (ECED1_2731), UniProt B7MXU6, EC 4.2.99.20
  5-enolpyruvoyl-6-hydroxy-2-succinyl-cyclohex-3-ene-1-carboxylate = (1R,6R)-6-hydroxy-2-succinyl-cyclohexa-2,4-diene-1-carboxylate + pyruvate [RHEA:25597]
  Evidence for the pathway: by sequence model

Sub-pathway: menaquinol from 1,4-dihydroxy-2-naphthoate
Step 2 of 2: Ubiquinone/menaquinone biosynthesis C-methyltransferase UbiE, gene ubiE (ECED1_4537), UniProt B7N2E1, EC 2.1.1.163, 2.1.1.201
  a 2-demethylmenaquinol + S-adenosyl-L-methionine = a menaquinol + S-adenosyl-L-homocysteine + H(+) [RHEA:42640]
  a 2-methoxy-6-(all-trans-polyprenyl)benzene-1,4-diol + S-adenosyl-L-methionine = a 5-methoxy-2-methyl-3-(all-trans-polyprenyl)benzene-1,4-diol + S-adenosyl-L-homocysteine + H(+) [RHEA:28286]
  Function: Methyltransferase required for the conversion of demethylmenaquinol (DMKH2) to menaquinol (MKH2) and the conversion of 2-polyprenyl-6-methoxy-1,4-benzoquinol (DDMQH2) to 2-polyprenyl-3-methyl-6-methoxy-1,4-benzoquinol (DMQH2).
  Evidence for the pathway: by sequence model
